Relations of Homo sapiens GALC in HumanCyc, through Pathway Commons
These relations were computed from reaction records, so a cited paper may support only one of the underlying steps.

GALC catalyses a step that follows the step catalysed by UGT8 [PMID 9125199].
GALC catalyses a step that precedes the step catalysed by ACER1; ACER2; ASAH1 [PMID 2717620, 7601472, 7744740, 7852280, 8281145, 8399327 and 6 more]; ASAH2; UGCG [PMID 8643456]; UGT8 [PMID 9125199].
GALC controls consumption of N-acyl-beta-D-galactosylsphingosine [PMID 7601472].
GALC controls production of D-galactopyranose [PMID 7601472, 8281145]; N-acylsphingosine [PMID 7601472].